mir182 (ZFIN:ZDB-MIRNAG-041228-13)
Organism: Danio rerio
Type: Gene Ontology causal activity model

Annotated activities:
- dre-mir-182 acts causally upstream of or within miRNA-mediated post-transcriptional gene silencing [PMID 12624257]
- dre-mir-182 acts causally upstream of or within lymph vessel development [PMID 26458334]
- dre-mir-182 acts causally upstream of or within otic vesicle development [PMID 20203184]
- dre-mir-182 has no recorded molecular function [GO_REF:0000015]
- dre-mir-182 acts causally upstream of or within skeletal system development [PMID 22431396]
Other statements:
- dre-mir-182 has no recorded location [GO_REF:0000015]